NIK stabilization as a mechanism of non-canonical NFKB signaling
Non-canonical NF-κB signaling pathway. Shao-Cong Sun. Cell Res. 2011 Jan;21(1):71-85. PMC3193406, F3

NIK stabilization as a mechanism of non-canonical NF-κB signaling. (A) Under normal conditions, NIK is bound by TRAF3 and recruited to the cIAP1/2 ubiquitin ligase via TRAF3 dimerization with TRAF2. The T3-T2-cIAP E3 complex mediates constant ubiquitination and proteasomal degradation of NIK, thus preventing non-canonical NF-κB activation. (B) In response to receptor crosslinking, TRAFs and cIAP1/2 are recruited to the receptor, where cIAP1/2 ubiquitinates TRAF2 and TRAF3 and stimulates their degradation. ZFP91 mediates K63 ubiquitination of NIK, which may promote stability and catalytic activity of NIK. (C) Accumulated NIK activates IKKα, which in turn phosphorylates p100, leading to p100 processing. IKKα also phosphorylates NIK to promote NIK degradation, a feedback mechanism that may control the magnitude of NIK activation.

Text mining of the figure suggests these Homo sapiens genes: TRAF2, TRAF3, ZFP91
